Phospholipid metabolism in Rhodospirillum centenum (strain ATCC 51521 / SW)

Class: Lipid metabolism

Member: Phosphate acyltransferase, gene plsX (RC1_1328), UniProt B6IMR6, EC 2.3.1.274
  a fatty acyl-[ACP] + phosphate = an acyl phosphate + holo-[ACP] [RHEA:42292]
  Location: Cytoplasm
  Evidence for the pathway: by sequence model
